Pyruvate metabolism

ModelSEED model template for human. Each reaction is followed by the functional roles that bring it into a model.

Pyruvate + TPP + H+ => CO2 + 2-Hydroxyethyl-ThPP (rxn00011; conditional)
  requires: Pyruvate decarboxylase (EC 4.1.1.1) OR Acetolactate synthase small subunit (EC 2.2.1.6), predicted, Archaeal type OR (Acetolactate synthase small subunit (EC 2.2.1.6) AND Acetolactate synthase large subunit (EC 2.2.1.6)) OR Acetolactate synthase small subunit (EC 2.2.1.6), Xanthomonadales type OR Acetolactate synthase small subunit (EC 2.2.1.6), predicted OR Acetolactate synthase small subunit (EC 2.2.1.6), predicted, Archaeal type 2 OR Acetolactate synthase, catabolic (EC 2.2.1.6) OR Pyruvate dehydrogenase E1 component (EC 1.2.4.1) OR (Pyruvate dehydrogenase E1 component alpha subunit (EC 1.2.4.1) AND Pyruvate dehydrogenase E1 component beta subunit (EC 1.2.4.1)) OR acetolactate synthase (EC 2.2.1.6) OR pyruvate decarboxylase (EC 4.1.1.1)
ATP + Phosphate + Pyruvate <=> PPi + AMP + Phosphoenolpyruvate + H+ (rxn00151; conditional)
  requires: Pyruvate,phosphate dikinase (EC 2.7.9.1)
ATP + Oxaloacetate => ADP + CO2 + Phosphoenolpyruvate (rxn00247; conditional)
  requires: Phosphoenolpyruvate carboxykinase [ATP] (EC 4.1.1.49)
PPi + Oxaloacetate => Phosphate + CO2 + Phosphoenolpyruvate (rxn00252; conditional)
Oxaloacetate + GTP => CO2 + GDP + Phosphoenolpyruvate (rxn00305; conditional)
  requires: Phosphoenolpyruvate carboxykinase [GTP] (EC 4.1.1.32)
Oxaloacetate + ITP <=> CO2 + Phosphoenolpyruvate + IDP (rxn00519; conditional)
CO2 + Pyruvate <=> H+ + enol-Oxaloacetate (rxn00164; conditional)
O2 + Phosphate + Pyruvate + H+ => CO2 + H2O2 + Acetylphosphate (rxn00152; conditional)
  requires: Pyruvate oxidase (EC 1.2.3.3)
H2O + Acetylphosphate => Phosphate + Acetate + H+ (rxn00227; conditional)
  requires: Acylphosphate phosphohydrolase (EC 3.6.1.7), putative
ATP + CoA + Acetate <=> ADP + Phosphate + Acetyl-CoA (rxn00172; conditional)
  requires: Acetyl-CoA synthetase (ADP-forming) alpha chain (EC 6.2.1.13) OR Acetyl-CoA synthetase (ADP-forming) beta chain (EC 6.2.1.13)
Acetyl-CoA + Formate <=> CoA + Pyruvate (rxn00157; conditional)
  requires: Pyruvate formate-lyase (EC 2.3.1.54) OR Pyruvate formate-lyase activating enzyme (EC 1.97.1.4)
O2 + CoA + Pyruvate + H+ <=> CO2 + Acetyl-CoA + H2O2 (rxn00156; conditional)
H2O + Acetyl-CoA <=> CoA + Acetate + H+ (rxn00170; conditional)
PPi + Acetate <=> Phosphate + Acetylphosphate (rxn00230; conditional)
CoA + Acetyl adenylate <=> AMP + Acetyl-CoA + H+ (rxn00176; conditional)
ATP + Acetyl-CoA + H2CO3 <=> ADP + Phosphate + H+ + Malonyl-CoA (rxn00533; conditional)
  requires: Biotin carboxylase (EC 6.3.4.14) OR Biotin carboxyl carrier protein
H2O + Acetyl-CoA + 2-Oxoglutarate => CoA + H+ + Homocitrate (rxn00202; conditional)
  requires: Homocitrate synthase (EC 2.3.3.14)
Acetyl-CoA + Propionate <=> Acetate + Propionyl-CoA (rxn00677; conditional)
Acetyl-CoA + Succinate <=> Acetate + Succinyl-CoA (rxn25164; gapfilling)
ATP + Acetate + H+ <=> PPi + Acetyl adenylate (rxn00226; conditional)
CoA + H+ + (R)-2-Ethylmalate <=> H2O + Acetyl-CoA + 2-Oxobutyrate (rxn00739; conditional)
  requires: 2-ethylmalate synthase (EC 2.3.3.6)
Acetyl-CoA + Dihydrolipoamide <=> CoA + S-Acetyldihydrolipoamide (rxn01871; conditional)
  requires: Dihydrolipoamide acetyltransferase component of pyruvate dehydrogenase complex (EC 2.3.1.12) OR Dihydrolipoamide acetyltransferase component (E2) of acetoin dehydrogenase complex (EC 2.3.1.-)
Lipoamide + 2-Hydroxyethyl-ThPP <=> TPP + S-Acetyldihydrolipoamide (rxn02342; conditional)
  requires: Pyruvate dehydrogenase E1 component (EC 1.2.4.1) OR (Pyruvate dehydrogenase E1 component alpha subunit (EC 1.2.4.1) AND Pyruvate dehydrogenase E1 component beta subunit (EC 1.2.4.1))
H2O + NAD + L-Lactaldehyde <=> NADH + 2 H+ + L-Lactate (rxn01053; conditional)
  requires: Aldehyde dehydrogenase B (EC 1.2.1.22) OR Lactaldehyde dehydrogenase involved in fucose or rhamnose utilization (EC 1.2.1.22) OR (Predicted lactaldehyde dehydrogenase (EC 1.2.1.22) AND Predicted rhamnulose-1-phosphate aldolase (EC 4.1.2.19)) OR Aldehyde dehydrogenase A (EC 1.2.1.22)
2 Cytochrome c3+ + L-Lactate <=> Pyruvate + 2 Cytochrome c2+ (rxn00145; conditional)
  requires: L-lactate dehydrogenase (EC 1.1.1.27) OR L-lactate dehydrogenase (cytochrome) (EC 1.1.2.3)
ATP + Pyruvate + H2CO3 <=> ADP + Phosphate + Oxaloacetate + H+ (rxn00250; conditional)
  requires: Pyruvate carboxyl transferase subunit B (EC 6.4.1.1) OR Pyruvate carboxyl transferase subunit A (EC 6.4.1.1) OR Pyruvate carboxyl transferase (EC 6.4.1.1)
Oxaloacetate + H+ => CO2 + Pyruvate (rxn00162; conditional)
  requires: Oxaloacetate decarboxylase gamma chain (EC 4.1.1.3) OR Oxaloacetate decarboxylase alpha chain (EC 4.1.1.3) OR Oxaloacetate decarboxylase, divalent-cation-dependent (EC 4.1.1.3) OR Oxaloacetate decarboxylase involved in citrate fermentation, predicted (EC 4.1.1.3) OR Biotin carboxyl carrier protein of oxaloacetate decarboxylase OR Oxaloacetate decarboxylase beta chain (EC 4.1.1.3) OR Oxaloacetate decarboxylase involved in citrate fermentation (EC 4.1.1.3) OR malate dehydrogenase (oxaloacetate-decarboxylating) (EC 1.1.1.38) OR malate dehydrogenase (oxaloacetate-decarboxylating) (NADP+) (EC 1.1.1.40)
Pyruvate + NTP <=> Phosphoenolpyruvate + H+ + NDP (rxn01667; conditional)
H2O + NAD + D-Lactaldehyde <=> NADH + 2 H+ + D-Lactate (rxn01273; conditional)
2 Cytochrome c3+ + D-Lactate <=> Pyruvate + 2 Cytochrome c2+ (rxn00146; conditional)
  requires: D-lactate dehydrogenase (EC 1.1.1.28) OR D-lactate dehydrogenase (cytochrome) (EC 1.1.2.4)
H2O + Pyruvate + Q <=> CO2 + Acetate + QH2 (rxn12210; gapfilling)
H2O + (R)-S-Lactoylglutathione => GSH + H+ + D-Lactate (rxn01274; conditional)
  requires: Hydroxyacylglutathione hydrolase (EC 3.1.2.6)
NAD + D-Lactate <=> NADH + Pyruvate + H+ (rxn00500; conditional)
  requires: D-lactate dehydrogenase (EC 1.1.1.28)
H2O + NAD + 2-Oxopropanal <=> NADH + Pyruvate + 2 H+ (rxn00149; conditional)
H2O + NADP + 2-Oxopropanal <=> NADPH + Pyruvate + 2 H+ (rxn00150; conditional)
NAD + L-Malate => NADH + CO2 + Pyruvate (rxn00159; conditional)
  requires: Malolactic enzyme (EC 1.-.-.-) OR NAD-dependent malic enzyme (EC 1.1.1.38) OR malate dehydrogenase (oxaloacetate-decarboxylating) (EC 1.1.1.38) OR malate dehydrogenase (decarboxylating) (EC 1.1.1.39)
NADP + L-Malate => NADPH + CO2 + Pyruvate (rxn00161; conditional)
  requires: NADP-dependent malic enzyme (EC 1.1.1.40) OR malate dehydrogenase (oxaloacetate-decarboxylating) (NADP+) (EC 1.1.1.40)
NAD + L-Lactate <=> NADH + Pyruvate + H+ (rxn00499; conditional)
  requires: L-lactate dehydrogenase (EC 1.1.1.27)
Oxaloacetate + L-Lactate <=> Pyruvate + L-Malate (rxn01054; conditional)
  requires: lactate---malate transhydrogenase (EC 1.1.99.7)
NADP + L-Malate <=> NADPH + Oxaloacetate + H+ (rxn00249; conditional)
  requires: malate dehydrogenase (NADP+) (EC 1.1.1.82)
FAD + L-Malate <=> Oxaloacetate + FADH2 (rxn00935; conditional)
  requires: Malate:quinone oxidoreductase (EC 1.1.5.4) OR malate dehydrogenase (quinone) (EC 1.1.5.4)
L-Malate <=> H2O + Fumarate (rxn00799; conditional)
  requires: Fumarate hydratase class I, aerobic (EC 4.2.1.2) OR Fumarate hydratase class I (EC 4.2.1.2) OR Fumarate hydratase class I, anaerobic (EC 4.2.1.2) OR Fumarate hydratase class II (EC 4.2.1.2) OR fumarate hydratase (EC 4.2.1.2)
NADP + L-Lactaldehyde <=> NADPH + H+ + 2-Oxopropanal (rxn01618; conditional)
  requires: NADPH-dependent methylglyoxal reductase (D-lactaldehyde dehydrogenase)
H2O + 2-Oxopropanal <=> H+ + D-Lactate (rxn08659; conditional)
D-Lactate + 2 Ferricytochrome c-553 <=> Pyruvate + 2 Ferrocytochrome c-553 (rxn15020; gapfilling)
NAD + D-Lactaldehyde <=> NADH + H+ + 2-Oxopropanal (rxn01831; conditional)
  requires: methylglyoxal reductase (NADH-dependent) (EC 1.1.1.78) OR glyoxylate reductase (NADP+) (EC 1.1.1.79)
(R)-S-Lactoylglutathione <=> GSH + 2-Oxopropanal (rxn01834; conditional)
  requires: Lactoylglutathione lyase (EC 4.4.1.5)
enol-Oxaloacetate <=> H2O + 2-Butynedioic acid (rxn02917; conditional)
H2O + H+ + 2-Butynedioic acid <=> CO2 + Pyruvate (rxn00163; conditional)
Succinate + Q <=> Fumarate + QH2 (rxn06109; conditional)
O2 + L-Lactate <=> H2O + CO2 + Acetate (rxn00229; conditional)
H2O + NAD + Acetaldehyde => NADH + Acetate + 2 H+ (rxn00506; conditional)
  requires: Aldehyde dehydrogenase (EC 1.2.1.3)
H2O + NADP + Acetaldehyde <=> NADPH + Acetate + 2 H+ (rxn00507; conditional)
L-Lactate <=> Formate + Acetaldehyde (rxn00542; conditional)
H2O + Acetaldehyde + Pyrroloquinoline-quinone <=> Acetate + H+ + PQQH2 (rxn00749; conditional)
L-Lactate <=> D-Lactate (rxn01057; conditional)
H2O + Acetyl-CoA + 2-Oxovalerate <=> CoA + H+ + 2-Propylmalate (rxn03432; gapfilling)
Acetyl-CoA + Enzyme N6-(dihydrolipoyl)lysine <=> CoA + [Dihydrolipoyllysine-residue acetyltransferase] S-acetyldihydrolipoyllysine (rxn31433; gapfilling)